hsa-miR-4524a-5p
Homo sapiens, miRTarBase

Content: experimentally tested microRNA to target interactions; genes are those of the organism named

Weak evidence from HITS-CLIP, PMID 19536157 (1):
UTP15

Weak evidence from HITS-CLIP, PMID 22927820 (1):
- CASK (calcium/calmodulin dependent serine protein kinase)

Weak evidence from HITS-CLIP, PMID 23313552 (8):
- CHEK1 (checkpoint kinase 1)
- HNRNPA1L2 (heterogeneous nuclear ribonucleoprotein A1 like 2)
- SLC30A6 (solute carrier family 30 member 6)
- PPP1R11 (protein phosphatase 1 regulatory inhibitor subunit 11)
- OCRL (OCRL inositol polyphosphate-5-phosphatase)
- SLCO3A1 (solute carrier organic anion transporter family member 3A1)
- SLC16A9 (solute carrier family 16 member 9)
- HNRNPA1 (heterogeneous nuclear ribonucleoprotein A1)

Weak evidence from HITS-CLIP, PMID 23706177 (3):
RS1, DCAF17, GLP2R

Weak evidence from HITS-CLIP, PMID 23824327 (7):
- ASAH2 (N-acylsphingosine amidohydrolase 2)
- ASAH2B (N-acylsphingosine amidohydrolase 2B)
- ATXN2 (ataxin 2)
- CUL3 (cullin 3)
- MMAB (metabolism of cobalamin associated B)
- TRAK1 (trafficking kinesin protein 1)
- ZC3H14 (zinc finger CCCH-type containing 14)

Weak evidence from HITS-CLIP, PMID 27418678 (1):
- HMGN3 (high mobility group nucleosomal binding domain 3)

Weak evidence from PAR-CLIP, HITS-CLIP, PMID 21572407 (3):
RNF149 KPNA3 UBR3

Weak evidence from PAR-CLIP, PMID 20371350 (22):
- CAPZA2 (capping actin protein of muscle Z-line subunit alpha 2)
- CBX2 (chromobox 2)
- CCNT1 (cyclin T1)
- DLGAP3 (DLG associated protein 3)
- FOXK1 (forkhead box K1)
- KIF5B (kinesin family member 5B)
- LANCL1 (LanC like glutathione S-transferase 1)
- MAP3K7 (mitogen-activated protein kinase kinase kinase 7)
- MTMR3 (myotubularin related protein 3)
- N4BP1 (NEDD4 binding protein 1)
- PPM1A (protein phosphatase, Mg2+/Mn2+ dependent 1A)
- RAB3IP (RAB3A interacting protein)
- RAPH1 (Ras association (RalGDS/AF-6) and pleckstrin homology domains 1)
- RIF1 (replication timing regulatory factor 1)
- SCAMP4 (secretory carrier membrane protein 4)
- SETD1B (SET domain containing 1B, histone lysine methyltransferase)
- SKI (SKI proto-oncogene)
- SLC25A12 (solute carrier family 25 member 12)
- TEF (TEF transcription factor, PAR bZIP family member)
- TRMT9B (tRNA methyltransferase 9B (putative))
- WNK3 (WNK lysine deficient protein kinase 3)
- XKR7 (XK related 7)

Weak evidence from PAR-CLIP, PMID 21572407 (57):
- ACTR2 (actin related protein 2)
- ASH1L (ASH1 like histone lysine methyltransferase)
- ATP5MC3 (ATP synthase membrane subunit c locus 3)
- BTN3A3 (butyrophilin subfamily 3 member A3)
- CA8 (carbonic anhydrase 8 (inactive))
- CACUL1 (CDK2 associated cullin domain 1)
- CANX (calnexin)
- CBX4 (chromobox 4)
- CCDC83 (coiled-coil domain containing 83)
- CCND2 (cyclin D2)
- CCNE1 (cyclin E1)
- CD2AP (CD2 associated protein)
- CDC42SE2 (CDC42 small effector 2)
- CDK17 (cyclin dependent kinase 17)
- CNKSR3 (CNKSR family member 3)
- CNNM2 (cyclin and CBS domain divalent metal cation transport mediator 2)
- COX6B1 (cytochrome c oxidase subunit 6B1)
- CREBL2 (cAMP responsive element binding protein like 2)
- CRK (CRK proto-oncogene, adaptor protein)
- CTDSPL (CTD small phosphatase like)
- CYP26B1 (cytochrome P450 family 26 subfamily B member 1)
- DECR1 (2,4-dienoyl-CoA reductase 1)
- DMTF1 (cyclin D binding myb like transcription factor 1)
- DNAJC10 (DnaJ heat shock protein family (Hsp40) member C10)
- EXT1 (exostosin glycosyltransferase 1)
- FAM229B (family with sequence similarity 229 member B)
- GNAT1 (G protein subunit alpha transducin 1)
- GPR27 (G protein-coupled receptor 27)
- GSG1 (germ cell associated 1)
- HCFC2 (host cell factor C2)
- KANK1 (KN motif and ankyrin repeat domains 1)
- LURAP1L (leucine rich adaptor protein 1 like)
- MAP4K2 (mitogen-activated protein kinase kinase kinase kinase 2)
- OSCAR (osteoclast associated Ig-like receptor)
- PISD (phosphatidylserine decarboxylase)
- PLEKHA1 (pleckstrin homology domain containing A1)
- PNRC2 (proline rich nuclear receptor coactivator 2)
- PPP2R5C (protein phosphatase 2 regulatory subunit B'gamma)
- PRDM4 (PR/SET domain 4)
- PRSS21 (serine protease 21)
- PTPRD (protein tyrosine phosphatase receptor type D)
- RALGAPB (Ral GTPase activating protein non-catalytic subunit beta)
- RECK (reversion inducing cysteine rich protein with kazal motifs)
- RSL24D1 (ribosomal L24 domain containing 1)
- RTN4 (reticulon 4)
- SALL1 (spalt like transcription factor 1)
- SOCS5 (suppressor of cytokine signaling 5)
- SZRD1 (SUZ RNA binding domain containing 1)
- TAOK1 (TAO kinase 1)
- UGT2B4 (UDP glucuronosyltransferase family 2 member B4)
- USP48 (ubiquitin specific peptidase 48)
- WEE1 (WEE1 G2 checkpoint kinase)
- WIPI2 (WD repeat domain, phosphoinositide interacting 2)
- YRDC (yrdC N6-threonylcarbamoyltransferase domain containing)
- ZBTB44 (zinc finger and BTB domain containing 44)
- ZNF449 (zinc finger protein 449)
- ZNF704 (zinc finger protein 704)

Weak evidence from PAR-CLIP, PMID 22012620 (3):
- EFNB2 (ephrin B2)
- TMEM44 (transmembrane protein 44)
- SNTB2 (syntrophin beta 2)

Weak evidence from PAR-CLIP, PMID 22100165 (3):
ASCC1, TLL1, ZNRF3

Weak evidence from PAR-CLIP, PMID 23446348 (29):
- ARPP19 (cAMP regulated phosphoprotein 19)
- C1orf21 (chromosome 1 open reading frame 21)
- CCNE2 (cyclin E2)
- DYNLL2 (dynein light chain LC8-type 2)
- FGF2 (fibroblast growth factor 2)
- GAS2L3 (growth arrest specific 2 like 3)
- KIF23 (kinesin family member 23)
- MYO5A (myosin VA)
- NNT (nicotinamide nucleotide transhydrogenase)
- NUFIP2 (nuclear FMR1 interacting protein 2)
- NUP50 (nucleoporin 50)
- PHKA1 (phosphorylase kinase regulatory subunit alpha 1)
- PI4K2B (phosphatidylinositol 4-kinase type 2 beta)
- PIK3R1 (phosphoinositide-3-kinase regulatory subunit 1)
- PLAG1 (PLAG1 zinc finger)
- PSAT1 (phosphoserine aminotransferase 1)
- SBNO1 (strawberry notch homolog 1)
- SESTD1 (SEC14 and spectrin domain containing 1)
- SLC2A3 (solute carrier family 2 member 3)
- SPRED1 (sprouty related EVH1 domain containing 1)
- TMEM100 (transmembrane protein 100)
- TMEM245 (transmembrane protein 245)
- TRIM35 (tripartite motif containing 35)
- YTHDC1 (YTH N6-methyladenosine RNA binding protein C1)
- ZFHX4 (zinc finger homeobox 4)
- ZNF507 (zinc finger protein 507)
- ZNF620 (zinc finger protein 620)
- ZNF691 (zinc finger protein 691)
- ZNRF2 (zinc and ring finger 2)

Weak evidence from PAR-CLIP, PMID 23592263 (20):
- ACTR3B (actin related protein 3B)
- NR6A1 (nuclear receptor subfamily 6 group A member 1)
- CDC25A (cell division cycle 25A)
- REL (REL proto-oncogene, NF-kB subunit)
- SEC24A (SEC24 homolog A, COPII component)
- TFAP2A (transcription factor AP-2 alpha)
- MAPK8 (mitogen-activated protein kinase 8)
- TSC22D2 (TSC22 domain family member 2)
- ZNF367 (zinc finger protein 367)
- ZC3H10 (zinc finger CCCH-type containing 10)
- CREBRF (CREB3 regulatory factor)
- AKT3 (AKT serine/threonine kinase 3)
- SFT2D2 (SFT2 domain containing 2)
- PRKAR2A (protein kinase cAMP-dependent type II regulatory subunit alpha)
- CHAC1 (ChaC glutathione specific gamma-glutamylcyclotransferase 1)
- ATAD5 (ATPase family AAA domain containing 5)
- VEGFA (vascular endothelial growth factor A)
- PNPLA6 (patatin like domain 6, lysophospholipase)
- BZW1 (basic leucine zipper and W2 domains 1)
- NAPG (NSF attachment protein gamma)

Weak evidence from PAR-CLIP, PMID 24398324 (21):
- C3orf38 (chromosome 3 open reading frame 38)
- CCND1 (cyclin D1)
- CDC37L1 (cell division cycle 37 like 1, HSP90 cochaperone)
- CDCA4 (cell division cycle associated 4)
- DCTN5 (dynactin subunit 5)
- DDX3X (DEAD-box helicase 3 X-linked)
- HSPE1-MOB4 (HSPE1-MOB4 readthrough)
- L2HGDH (L-2-hydroxyglutarate dehydrogenase)
- MOB4 (MOB family member 4, phocein)
- ODF2L (outer dense fiber of sperm tails 2 like)
- ORC4 (origin recognition complex subunit 4)
- PARD6B (par-6 family cell polarity regulator beta)
- SMAD7 (SMAD family member 7)
- SNRPB2 (small nuclear ribonucleoprotein polypeptide B2)
- SREK1 (splicing regulatory glutamic acid and lysine rich protein 1)
- SRPRA (SRP receptor subunit alpha)
- TLK1 (tousled like kinase 1)
- UBN2 (ubinuclein 2)
- USP53 (ubiquitin specific peptidase 53)
- ZMAT3 (zinc finger matrin-type 3)
- ZNF622 (zinc finger protein 622)

Weak evidence from PAR-CLIP, PMID 26701625 (7):
- AP2B1 (adaptor related protein complex 2 subunit beta 1)
- BCL2L12 (BCL2 like 12)
- EREG (epiregulin)
- FBXL18 (F-box and leucine rich repeat protein 18)
- HSPA8 (heat shock protein family A (Hsp70) member 8)
- SEC61A1 (SEC61 translocon subunit alpha 1)
- ZNF436 (zinc finger protein 436)

Weak evidence from PAR-CLIP, PMID 27292025 (3):
- VOPP1 (VOPP1 WW domain binding protein)
- KLHDC7A (kelch domain containing 7A)
- RFK (riboflavin kinase)
